Reaction: (E)-phenylacetaldehyde oxime,[reduced NADPH---hemoprotein reductase],glutathione:oxygen oxidoreductase (oxime-hydroxylating)
KEGG reaction R11737

[Equation]
(E)-Phenylacetaldoxime + [Reduced NADPH---hemoprotein reductase] + Glutathione + Oxygen <=> S-[(Z)-N-Hydroxy(phenyl)acetimidoyl]-L-glutathione + [Oxidized NADPH---hemoprotein reductase] + 2 H2O

[Compounds]
* H2O (C00001, H2O)
* Oxygen (C00007, O2)
* Glutathione (C00051, C10H17N3O6S)
* [Reduced NADPH---hemoprotein reductase] (C03024)
* [Oxidized NADPH---hemoprotein reductase] (C03161)
* (E)-Phenylacetaldoxime (C19714, C8H9NO)
* S-[(Z)-N-Hydroxy(phenyl)acetimidoyl]-L-glutathione (C21622, C18H24N4O7S)

[Substrate-product pairs]
* (E)-Phenylacetaldoxime / S-[(Z)-N-Hydroxy(phenyl)acetimidoyl]-L-glutathione (RC02210)

[Enzymes]
* aromatic aldoxime N-monooxygenase (EC 1.14.14.45)

[Comment]
* two-step reaction (see R11738+R11739)

[Cross-references]
* RHEA: 52195
